MNXR148191: CMP-N-acetylneuraminate:lactosylceramide alpha-2,6-N-acetylneuraminyltransferase

Reaction: CMP + N-acetyl-alpha-neuraminyl-(2->6)-beta-D-galactosyl-(1->4)-beta-D-glucosyl-(1<->1)-ceramide = CMP-N-acetyl-beta-neuraminate + LacCer
Not balanced or not checked.
Compounds:
- CMP (MNXM1103302; chebi:60377), C9H12N3O8P, charge -2, SMILES NC1=NC(=O)N([C@@H]2O[C@H](COP(=O)([O-])[O-])[C@@H](O)[C@H]2O)C=C1
- N-acetyl-alpha-neuraminyl-(2->6)-beta-D-galactosyl-(1->4)-beta-D-glucosyl-(1<->1)-ceramide (MNXM735285; chebi:60079), C42H72N2O21*, charge -1, SMILES [*]C(=O)N[C@@H](CO[C@@H]1O[C@H](CO)[C@@H](O[C@@H]2O[C@H](CO[C@]3(C(=O)[O-])C[C@H](O)[C@@H](NC(C)=O)[C@H]([C@H](O)[C@H](O)CO)O3)[C@H](O)[C@H](O)[C@H]2O)[C@H](O)[C@H]1O)[C@H](O)/C=C/CCCCCCCCCCCCC
- CMP-N-acetyl-beta-neuraminate (MNXM1103953; chebi:57812), C20H29N4O16P, charge -2, SMILES CC(=O)N[C@H]1[C@H]([C@H](O)[C@H](O)CO)O[C@](OP(=O)([O-])OC[C@H]2O[C@@H](N3C=CC(N)=NC3=O)[C@H](O)[C@@H]2O)(C(=O)[O-])C[C@@H]1O
- LacCer (MNXM732114; seedM:cpd00947), C31H56NO13*, charge 0, SMILES [*]C(=O)N[C@@H](CO[C@@H]1O[C@H](CO)[C@@H](O[C@@H]2O[C@H](CO)[C@H](O)[C@H](O)[C@H]2O)[C@H](O)[C@H]1O)[C@H](O)/C=C/CCCCCCCCCCCCC
EC numbers: 2.4.99.11 (Transferred entry: 2.4.99.1)

The same reaction in each source database:
- ModelSEED rxn02493 (CMP-N-acetylneuraminate:lactosylceramide alpha-2,6-N-acetylneuraminyltransferase; CMP-N-acetylneuraminate:lactosylceramide; R03489; alpha-2,6-N-acetylneuraminyltransferase): CMP-N-acetylneuraminate + LacCer = CMP + H+ + Neu5Ac-alpha2->6Gal-beta1->4Glc-beta1->1'Cer
